CNPY2 is a Key Initiator of the PERK-CHOP Pathway of the Unfolded Protein Response
CNPY2 is a Key Initiator of the PERK-CHOP Pathway of the Unfolded Protein Response. Feng Hong, et al. Nat Struct Mol Biol. 2017 Oct;24(10):834-839. PMC6102046, Figure 6

Under non-ER stress conditions, grp78 binds to PERK and CNPY2, and thus maintains these proteins in an inactive state. In the presence of ER stress, accumulation of misfolded proteins or alterations in ER homeostasis causes grp78 to dissociate from both PERK and CNPY2 to perform its chaperone function for misfolded proteins. grp78 dissociation, along with CNPY2 binding to PERK, and perhaps other yet unidentified events collectively initiate the UPR. The activated PERK pathway increases CHOP expression, which in turn transcriptionally upregulates CNPY2 expression.

Candidate Homo sapiens genes, from OCR of the figure and alias matching: CNPY2, EIF2A, ATF4
